epiberberine biosynthesis

Organisms with evidence: Coptis chinensis, Coptis japonica
Source: PlantCyc 17.0

Reaction steps:
1. dioxygen + (S)-reticuline => H+ + hydrogen peroxide + (S)-scoulerine (EC 1.21.3.3; RETICULINE-OXIDASE-RXN)
   enzyme: reticuline oxidase [Papaver somniferum], encoded by BBE1; evidence: PMID 8972604. Note: In Papaver somniferum (opium poppy) and related species, (S)-reticuline serves as a branch-point intermediate in the biosynthesis of numerous isoquinoline alkaloids. The berberine bridge enzyme (BBE) catalyzes the stereospecific conversion of the N-methyl moiety of (S)-reticuline into the berberine bridge carbon of (S)-scoulerine. The Papaver somniferum genome contains three copies of BBE genes. However, two of them contain frame shift mutations. The bbe1 gene appears to be the only one that is expressed in plants and cultured cells. The gene is expressed in roots and stems of mature plants and in seedlings within 3 d after germination. Rapid and transient BBE mRNA accumulation occurred after treatment with a fungal elicitor or with methyl jasmonate. Sequence analysis suggests that the enzyme binds an FAD cofactor at a histidine residue. The putative flavin-binding consensus sequence for a covalently flavinylated His is found near the N terminus.
   enzyme: berberine bridge enzyme [Eschscholzia californica], encoded by BBE; evidence: PMID 19570558, 1946465. Note: A berberine bridge enzyme has been purified from Eschscholzia californica, and the corresponding cDNA cloned. The enzyme is stereo-specific. Only (S)-reticuline, not (R)-reticuline, can be accepted as a substrate. The enzyme catalyzes the oxidation of stereospecific oxidation and carbon–carbon bond formation of (S)-reticuline to (S)-scoulerine. In addition the enzyme can further oxidize (S)-scoulerine to the deeply red protoberberine alkaloid dehydroscoulerine at a much lower rate of conversion,.
   enzyme: berberine bridge enzyme [Thalictrum flavum], encoded by BBE; evidence: PMID 15722473. Note: A cDNA clone was isolated from cell suspension cultures of Thalictrum flavum and recombinantly expressed and functionally characterized. The enzyme catalyzed the conversion of (S)-reticuline to S-scoulerine and a further oxidation to dehydroscoulerine.
   enzyme: (S)-reticuline:oxygen oxidoreductase [Berberis beaniana], gene not recorded (protein berberine bridge enzyme); inhibited by o-phenanthroline, diethyldithiocarbamate, berberine, jatrorrhizine, (S)-norreticuline, EDTA, (S)-scoulerine, (S)-coreximine; located in vacuole; evidence: PMID 12430014, 11722125, 1946465. Note: Immunocytological localization of berberine bridge enzyme (BBE) from different Berberis species, Papaver somniferum and E. californica indicates the enzyme is compartmented within distinct vesicles. The vesicles are most likely originated from ER and are finally fused with the central vacuole. Studies in opium poppy (Papaver somniferum) suggest that the enzyme is active only prior to its entry into the vacuole since the vacuolar pH is below the functional range for BBE. The cDNA of BBE was cloned from E. californica.
2. S-adenosyl-L-methionine + (S)-scoulerine => S-adenosyl-L-homocysteine + (S)-2-methylscoulerine + H+ (EC 2.1.1; RXN-19238)
   enzyme: (S)-scoulerine 2-O-methyltransferase [Eschscholzia californica], encoded by G3OMT; evidence: PMID 28922749, 19624470. Note: An analysis of the Eschscholzia californica genome identified 68 unique and uncharacterized sequences likely to encode O-methyltransferases. Quantitative real-time PCR identified those sequences whose expression correlated with high macarpine production. One of those sequences, named G3OMT, was identical to to a sequence already described in a previous study as encodijg an uncharacterized O-methyltransferase. The gene was cloned with a His6 tag and expressed in Escherichia coli, and the recombinant protein was purified. When incubated with (S)-reticuline, the recombinant enzyme showed dual O-methylation activity against the hydroxy groups at the 7 and 3' positions, and produced (S)-laudanine, (S)-laudanine and (S)-laudanosine. However, since these products are not produced by Eschscholzia californica, it is unlikely that (S)-reticuline is the physiological substrate of the enzyme. When incubated with (S)-scoulerine, the enzyme showed dual O-methylation activity against the hydroxy groups at the 9 and 2 positions, forming (S)-tetrahydrocolumbamine and (S)-tetrahydropalmatine, respectively. Further characterization showed that 9-O-methylation was preferred over 2-O-methylation for (S)-scoulerine. In addition, further metabolism of (S)-2-methylscoulerine was not demonstrated by downstream enzymes, and thus it was proposed that the physiological role of the enzyme is EC 2.1.1.117, (S)-scoulerine 9-O-methyltransferase. The enzyme did not require divalent cations for its activity, and was inhibited by Cu2+, Ni2+ and Zn2+.
3. (S)-2-methylscoulerine + dioxygen + a reduced [NADPH-hemoprotein reductase] => sinactine + H2O + an oxidized [NADPH-hemoprotein reductase] (EC 1.14.19; RXN-20167)
   no enzyme is linked to this step in the database
4. sinactine + dioxygen + H+ => epiberberine + hydrogen peroxide (EC 1.3.3.8; RXN-20168)
   no enzyme is linked to this step in the database

Genes (3): BBE1, BBE, G3OMT

Identifier: PWY-8031
Pathway class: Isoquinoline and Benzylisoquinoline Alkaloid Biosynthesis
Linked pathways: (S)-reticuline -> (S)-reticuline biosynthesis I
Expected taxonomic range: Ranunculales
References: PMID 29915609, 19652386, 28167234

Summary:
Rhizoma Coptidis (the rhizome of Coptis chinensis) has been employed in traditional oriental medicine for the treatment of various diseases, such as gastroenteritis, ulcer and inflammation for two thousand years.The active ingredients in the rhizomes are protoberberine-type alkaloids, including berberine, palmatine, coptisine, epiberberine, and jatrorrhizine, with berberine being the most abundant. Modern pharmacological studies suggest that epiberberine has broad biological activity, including antihyperlipidemic [PMID 26119076, 27045983, 26593426, 26848702, 26876917] and antihyperglycemic [PMID 2177949, 19023536, 21968062, 25137652, 26027757] effects as well as anti-inflammatory [PMID 25540292, 27239206], anti-Alzheimer and antioxidant effects [PMID 19652386]. A study of the inhibitory affect of protoberberines on EC 3.5.1.5, urease, has found that epiberberine is the most potent urease inhibitor [PMID 28167234]. Epiberberine also interacts with human organic cation transporters and cytochrome P-450 enzymes [PMID 26134304, 21425377]. In addition, studies have shown that its toxicity is lower than that of the other coptis alkaloids [PMID 23159469, 24856764]. A pathway leading to epiberberine biosynthesis has been propsed based on studies of Coptis chinensis, althuogh the enzymes catalyzing the steps have not been identified [PMID 29915609]. Like many other benzylisoquinoline alkaloids, including the protoberberine, benzophenanthridine, and morphinan alkaloids, the pathway towards coptisine passes through the central intermediate (S)-reticuline (for its biosynthesis, see (S)-reticuline biosynthesis I). (S)-reticuline is converted to (S)-scoulerine by EC 1.21.3.3, reticuline oxidase, also known as berberine bridge enzyme, or BBE [PMID 8972604, 16728404]. Based on the proposed pathway, scoulerine is O-methylated at C2, forming (S)-2-methylscoulerine. A berberine bridge enzyme forms a methylenedioxy bridge, generating dihydroberbine, which is then oxidized by EC 1.3.3.8, tetrahydroberberine oxidase, forming epiberberine [PMID 29915609].
